Pathway figure: GIP increases Bcl-2 transcription in pancreatic Beta cells
Paper: Glucose-Dependent Insulinotropic Polypeptide-Mediated Up-Regulation of β-Cell Antiapoptotic Bcl-2 Gene Expression Is Coordinated by Cyclic AMP (cAMP) Response Element Binding Protein (CREB) and cAMP-Responsive CREB Coactivator 2 . Su-Jin Kim, et al. Mol Cell Biol. 2008 Mar;28(5):1644-1656. PMC2258787, FIG. 9

Caption: Proposed pathway by which GIP increases Bcl-2 transcription in pancreatic β cells. GIP binding to the G protein-coupled GIP receptor (GIPR) activates a stimulatory G protein (Gs), resulting in stimulation of adenylate cyclase (AC) and accumulation of cAMP. Active PKA catalytic subunits (C), released following cAMP binding to PKA regulatory subunits, enter the nucleus and phosphorylate CREB (white arrow). An associated decrease in phosphorylation and activity of AMPK is thought to result in dephosphorylation of TORC2, thus allowing increased translocation from the cytoplasm into the nucleus. Dashed lines indicate inhibitory pathways mediated by AMPK phosphorylation of TORC2, resulting in cytoplasmic retention, and PKA inhibition of AMPK, allowing TORC2 dephosphorylation. TORC2 complexes with phospho-CREB Ser133 in the nucleus and binds to CRE-I of the rat Bcl-2 promoter, thus turning on the transcriptional machinery for up-regulation of Bcl-2.
